3',4',5'-trimethylmyricetin (cpd35014) in ModelSEED biochemistry

formula C18H15O8, charge -1, mass 360.32; SMILES COc1cc(-c2oc3cc([O-])cc(O)c3c(=O)c2O)cc(OC)c1OC; InChIKey LHNLHJJGLDWGFS-UHFFFAOYSA-M

Synonyms: myricetin 3',4',5'-trimethyl ether

MetaCyc CPD-14936

Formed in:
- S-Adenosyl-L-methionine + 3',4'-dimethylmyricetin <=> S-Adenosyl-homocysteine + H+ + 3',4',5'-trimethylmyricetin (rxn41437)
- S-Adenosyl-L-methionine + Syringetin <=> S-Adenosyl-homocysteine + 2 H+ + 3',4',5'-trimethylmyricetin (rxn44990)
Consumed in:
- S-Adenosyl-L-methionine + 3',4',5'-trimethylmyricetin <=> S-Adenosyl-homocysteine + H+ + 3,3',4',5'-tetramethylmyricetin (rxn42381)
- S-Adenosyl-L-methionine + 3',4',5'-trimethylmyricetin <=> S-Adenosyl-homocysteine + H+ + 7,3',4',5'-tetramethylmyricetin (rxn44176)